DERL1 (Der1-like domain family, member 1)
Signalling relations curated in SPIKE. Organism: Homo sapiens.

Interacts with: RNF5 (Y2H) [PMID 17145710]; CFTR (Y2H) [PMID 16901789, 17145710]; BCAP31 (IP) [PMID 18555783]; VCP (Y2H) [PMID 17145710]